N-benzyloxycarbonylglycine hydrolase
EC 3.5.1.58
Class: Hydrolases > Acting on carbon-nitrogen bonds, other than peptide bonds > In linear amides
Systematic name: N-benzyloxycarbonylglycine urethanehydrolase
Also called: benzyloxycarbonylglycine hydrolase; Nalpha-carbobenzoxyamino acid amidohydrolase; Nalpha-benzyloxycarbonyl amino acid urethane hydrolase; Nalpha-benzyloxycarbonyl amino acid urethane hydrolase I

[Reaction]
N-benzyloxycarbonylglycine + H2O = benzyl alcohol + CO2 + glycine

[Reactions in KEGG]
N-Benzyloxycarbonylglycine + H2O <=> Benzyl alcohol + CO2 + Glycine (R02551)

[Substrates]
N-benzyloxycarbonylglycine; H2O

[Products]
benzyl alcohol; CO2; glycine

[Comment]
Also acts, more slowly, on N-benzyloxycarbonylalanine, but not on the corresponding derivatives of other amino acids or on N-benzyloxycarbonylpeptides. Requires Co2+ or Zn2+. cf. EC 3.5.1.64, Nalpha-benzyloxycarbonylleucine hydrolase.

[History]
EC 3.5.1.58 created 1989

[References]
Murao S et al. alpha-benzyloxycarbonyl amino acid urethane hydrolase, from Streptococcus faecalis R ATCC 8043. Agric Biol Chem 49:967-972 (1985)
